Organism: Homo sapiens
Source: PanglaoDB, cell type

Members (19):
ALDH1A2, ALX4, BMP7, CCN3, DCN, FOXC1, FOXC2, IGF2, IGFBP2, IL33, LUM, NNAT, PDGFRA, PLXNA1, PTGDS, SLC47A1, VTN, ZIC1, ZIC3

Category: Meningeal cells